EC 6.3.4.24: tyramine--L-glutamate ligase

Class: Ligases (EC 6.-.-.-) > Forming carbon-nitrogen bonds (EC 6.3.-.-) > Other carbon--nitrogen ligases (EC 6.3.4.-)
Reaction catalysed:
- tyramine + L-glutamate + ATP = gamma-L-glutamyltyramine + ADP + phosphate + H(+)
Rhea reactions: tyramine + L-glutamate + ATP = gamma-L-glutamyltyramine + ADP + phosphate + H(+) (RHEA:43544)
Comments:
- The enzyme, which has been characterized from the archaea Methanocaldococcus fervens, participates in the biosynthesis of the cofactor methanofuran.
Cofactors recorded on its proteins: Mg(2+) (2), Mn(2+) (2)
Pathways recorded on its proteins:
- Cofactor biosynthesis; methanofuran biosynthesis (2)

Swiss-Prot proteins (2 in 2 organisms):
- Methanocaldococcus fervens (strain DSM 4213 / JCM 15782 / AG86) (Methanococcus fervens): mfnD (C7P8V7)
- Methanocaldococcus jannaschii (strain ATCC 43067 / DSM 2661 / JAL-1 / JCM 10045 / NBRC 100440) (Methanococcus jannaschii): mfnD (Q58225)
